TMEM230 (Homo sapiens): relations recorded in Comparative Toxicogenomics Database
Pathway Commons computed the links between genes from records about chemicals. Many just mean that two genes share a chemical or a treatment in the cited papers.

TMEM230 has its expression controlled by INS [PMID 28628672].
TMEM230 is affected by 3-isobutyl-1-methyl-7H-xanthine [PMID 28628672]; FR900359 [PMID 37730182]; Lactic Acid [PMID 30851411]; Zinc deficiency [PMID 22171008]; acrolein [PMID 32699268]; all-trans-retinoic acid [PMID 21934132]; alpha-pinene [PMID 32699268]; aristolochic acid A [PMID 33212167]; atrazine [PMID 22378314]; benzo[a]pyrene [PMID 27901495]; bisphenol A [PMID 25181051, 28628672, 29275510]; bisphenol F [PMID 28628672]; bleomycin A5 [PMID 21040473]; bortezomib [PMID 20977926]; caffeine [PMID 35688186]; chloropicrin [PMID 26352163]; cobalt dichloride [PMID 17553155, 19376846]; copper(II) sulfate [PMID 19549813]; coumarin [PMID 35688186]; coumestrol [PMID 19167446]; dexamethasone [PMID 28628672]; disodium selenite [PMID 18175754]; indometacin [PMID 28628672]; lead(0) [PMID 28903495]; nickel sulfate [PMID 22714537].
TMEM230 is affected by ozone [PMID 32699268]; paracetamol [PMID 22230336, 33387578]; perfluorooctanoic acid [PMID 26879310]; sodium arsenite [PMID 22714537]; temozolomide [PMID 31758290]; uranium atom [PMID 15672453]; volatile organic compound [PMID 32699268].